APP
Organism: Homo sapiens

Complexes listed under this subunit:
- F11, APP [PDB; PDB:1zjd]
- APP, MMP2 [PDB; PDB:3ayu]
- APP, VAV2 [PDB; PDB:7wfy]
- APP, GULP1 [PDB; PDB:6itu]
- TTR x2, APP [PDB; PDB:8z9v]
- APP, , Q0KKI6 [PDB; PDB:5vzy]
- APP x2, NLN x2 [PDB; PDB:5lv0]
- APP x2, APBA1 x2 [PDB; PDB:1x11]
- AP4M1, APP [PDB; PDB:3l81, PDB:4mdr]
- APP x3, KLK6 [PDB; PDB:5nx3, PDB:5nx1]
- APP x4, ACE x4 [PDB; PDB:5amb, PDB:5am8]
- APP x2, PITRM1 x2 [PDB; PDB:6xov, PDB:4nge]
- APP x2, IDE x2 [PDB; PDB:2wk3, PDB:4m1c, PDB:2g47]
- APP-PSEN1 complex: APP, PSEN1 [CORUM; PMID 9223340]
- APP-PSEN2 complex: APP, PSEN2 [CORUM; PMID 9223340]
- IGKC x2, IGHG1 x2, APP x2 [PDB; PDB:4xxd, PDB:4hix]
- APP x4, LCN2 x4 [PDB; PDB:4mvk, PDB:4mvi, PDB:4mvl]
- APBB1 x2, APP x2 [PDB; PDB:3dxc, PDB:3dxe, PDB:3dxd]
- APP x4, PRSS3 x4 [PDB; PDB:3l33, PDB:5c67, PDB:6gfi]
- APP-TIM23 complex: TIMM23, APP [CORUM; PMID 16943564]
- B4DMD5 x12, APP x6 [PDB; PDB:9k0e, PDB:9k0f, PDB:9k0d]
- APP-TNFRSF21 complex: TNFRSF21, APP [CORUM; PMID 19225519]
- APP(AICD)-MED12 complex: APP, MED12 [CORUM; PMID 21293490]
- APP(AICD)-FOXO3 complex: FOXO3, APP [CORUM; PMID 24832605]
- APP(AICD)-FOXO1 complex: APP, FOXO1 [CORUM; PMID 24832605]
- APP(AICD)-FOXO4 complex: APP, FOXO4 [CORUM; PMID 24832605]
- APP-TOM40 complex: TOMM40, APP [CORUM, Compleat; PMID 16943564]
- APP-APBB1-LRP1 complex: APBB1, APP, LRP1 [CORUM, Compleat; PMID 15115822]
- APP, PSEN1, NCSTN, APH1A, PSENEN [PDB; PDB:8x54, PDB:8x53, PDB:6iyc, PDB:8x52]
- HT_DM_Cluster424: KCNK1, APP, APLP1, APLP2, KCNK16, KCNK6, KCNK7 [Compleat; PMID 22036573]
- Amyloid beta protein homo-oligomer complex: APP x2 [CORUM, ComplexPortal, PDB; PMID 23106396, 23907583, 15834427, 26351699, 15190117, 22179788, 26719327, 26898943, 12610652, 22584060, 19242475, 28197076, 22036569, 18568035, 14755292, 21949245, 22820466, 21593310, 18216187, 15447668; PDB:8olq, PDB:6shs, PDB:2loh, PDB:8i4o, PDB:8sek, PDB:8owd, PDB:8kf6, PDB:7u4p]